Regulon: LexA regulon
Species: Clostridium acetobutylicum ATCC 824
Database: RegPrecise 3
Biological process: SOS response
Effector: DNA damage
Regulator family: LexA
Regulator locus tag: CAC1832
Regulog: LexA - Clostridia-1
Regulator type: Transcription factor
Regulation mode: repressor
Size: 4 genes in 3 operons
Method: comparative genomics reconstruction; positions are relative to the first gene's start codon

Regulated operons:
- recA. Site: TAGAACAAATGTTCGA at -48 (score 5.2). Genes: recA (CAC1815): Recombination protein A.
- lexA. Site: CAGAACATAAGTTTGC at -84 (score 4.7). Genes: lexA (CAC1832): SOS-response repressor and protease LexA (EC 3.4.21.88).
- uvrB-uvrA. Site: ACGAACAAATGTTTGA at -29 (score 5.4). Genes: uvrB (CAC0502): Excinuclease ABC subunit B; uvrA (CAC0503): Excinuclease ABC subunit A.
